AM 114
Homo sapiens, Comparative Toxicogenomics Database, MeSH C477301

Effects on cell and tissue processes:
- AM 114 results in decreased cell population proliferation, in HeLa Cells (PMID 21186794)
- AM 114 results in decreased cell population proliferation, in Cervix Uteri, Cell Line, Tumor (PMID 21186794)
